Reaction: NADP+ + (3R)-3-Hydroxyoctanoyl-[acyl-carrier protein] <-> H+ + NADPH + 3-Oxooctanoyl-[acp] (SABIO-RK)